Pathway figure: Many proteins of the PKCG calcium signaling pathway are targets of mutations causing ataxia
Paper: PMC5883377
